Caption: GHS-R1a constitutive activity leads to the dissociation of α and βγ subunits of heterotrimeric G-proteins. The free Gq subunit activates the PLC that cleaves PiP2 into IP3 and DAG. DAG activates the PKC, which in turn actives the Ca2+ channels and inhibits the K+ channels (continuous line). The effects of IP3 on the intracellular Ca2+ mobilization and the origin of the Ca2+ that activates the Ca2+ calmodulin kinase (CaMK) remain unclear and will need further investigations (dotted line). The binding of the inverse agonist MSP to the GHS-R1a inhibits the G-protein signaling and decreases the IP3 (via PLC) and CRE pathway (via phosphorylated CREB) constitutive activation.
Paper: GHS-R1a constitutive activity and its physiological relevance. Yves Mear, et al. Front Neurosci. 2013;7:87. PMC3665924, F1
Pathway figure: GHS-R1a constitutive activity leads to the dissociation of A and BG subunits of heterotrimeric G-proteins
